MNXR182669: Glycerol-3-phosphate dehydrogenase

Reaction: ubiquinol-7 + dihydroxyacetone phosphate = ubiquinone-7 + sn-glycerol 3-phosphate
Mass and charge balanced.
Compounds:
- ubiquinol-7 (MNXM13205; chebi:84432), C44H68O4, charge 0, SMILES COC1=C(O)C(C)=C(C/C=C(\C)CC/C=C(\C)CC/C=C(\C)CC/C=C(\C)CC/C=C(\C)CC/C=C(\C)CCC=C(C)C)C(O)=C1OC
- dihydroxyacetone phosphate (MNXM77; chebi:57642), C3H5O6P, charge -2, SMILES O=C(CO)COP(=O)([O-])[O-]
- ubiquinone-7 (MNXM13206; chebi:46448), C44H66O4, charge 0, SMILES COC1=C(OC)C(=O)C(C/C=C(\C)CC/C=C(\C)CC/C=C(\C)CC/C=C(\C)CC/C=C(\C)CC/C=C(\C)CCC=C(C)C)=C(C)C1=O
- sn-glycerol 3-phosphate (MNXM66; chebi:57597), C3H7O6P, charge -2, SMILES O=P([O-])([O-])OC[C@H](O)CO
EC numbers: 1.1.99.5 (Transferred entry: 1.1.5.3)

The same reaction in each source database:
- ModelSEED rxn38988 (Glycerol-3-phosphate dehydrogenase; RXN0-5258.w.chlamyexp.CPD-9717_CPD-9955): Glycerol-3-phosphate + coenzyme-Q7 = Glycerone-phosphate + ubiquinol(7)
